MNXR206034: reaction in the MetaNetX namespace

Reaction: PMF (MNXM01) [side 1] + Lysyl-Phenylalanyl-Isoleucine (MNXM1560671) [side 1] = PMF (MNXM01) [side 2] + Lysyl-Phenylalanyl-Isoleucine (MNXM1560671) [side 2]
Mass and charge balanced. Transport between compartments.
Compounds:
- PMF (MNXM01; mnx:PMF), H, charge 1, SMILES [H+]
- Lysyl-Phenylalanyl-Isoleucine (MNXM1560671; vmhM:lyspheile), C21H35N4O4, charge 1, SMILES CCC(C)C(N=C(O)C(CC1=CC=CC=C1)N=C(O)C(N)CCCC[NH3+])C(=O)O

The same reaction in each source database:
- VMH LYSPHEILEt: h [extracellular] + Lysyl-Phenylalanyl-Isoleucine [extracellular] => h [cytosol] + Lysyl-Phenylalanyl-Isoleucine [cytosol]
